5-hydroxymethylfurfural degradation

Source: MetaCyc pathway diagram

Identifier: PWY-6995

Processes:
1. O2 + 5-hydroxymethylfurfural => hydrogen peroxide + furan-2,5-dicarbaldehyde
   catalysed by: HmfH
2. H2O + furan-2,5-dicarbaldehyde => 5-(dihydroxymethyl)furan-2-carbaldehyde
3. O2 + 5-(dihydroxymethyl)furan-2-carbaldehyde => 5-formylfuran-2-carboxylate + H+ + hydrogen peroxide
   catalysed by: HmfH
4. H2O + 5-formylfuran-2-carboxylate => 5-(dihydroxymethyl)furan-2-carboxylate
5. 5-(dihydroxymethyl)furan-2-carboxylate + O2 => H+ + hydrogen peroxide + furan-2,5-dicarboxylate
   catalysed by: HmfH
6. H+ + furan-2,5-dicarboxylate => 2-furoate + CO2
   catalysed by: HmfF; HmfG
7. ATP + coenzyme A + 2-furoate => 2-furoyl-CoA + AMP + diphosphate
   catalysed by: HmfD
8. 2-furoyl-CoA + H2O + A => S-(5-hydroxy-2-furoyl)-CoA + A(H2)
   catalysed by: furoyl-CoA dehydrogenase (HmfA, HmfC, HmfB)
9. S-(5-hydroxy-2-furoyl)-CoA + H2O => H+ + 2-oxoglutaryl-CoA
10. H2O + 2-oxoglutaryl-CoA => 2-oxoglutarate + coenzyme A + H+
   catalysed by: HmfE
